Pathway: selenocysteinyl-tRNA(Sec) biosynthesis
Organism: Staphylococcus aureus (strain JH9)

Class: Aminoacyl-tRNA biosynthesis

Sub-pathway: L-seryl-tRNA(Sec) from L-serine and tRNA(Sec)
Step 1 of 1: Serine--tRNA ligase, gene serS (SaurJH9_0009), UniProt A5INQ0, EC 6.1.1.11
  tRNA(Ser) + L-serine + ATP = L-seryl-tRNA(Ser) + AMP + diphosphate + H(+) [RHEA:12292]
  tRNA(Sec) + L-serine + ATP = L-seryl-tRNA(Sec) + AMP + diphosphate + H(+) [RHEA:42580]
  Location: Cytoplasm
  Evidence for the pathway: by sequence model
